Organism: Homo sapiens
Source: CORUM
Purification: coimmunoprecipitation
Reference: PMID 9346485

Subunits (2):
- MAP3K14 (mitogen-activated protein kinase kinase kinase 14): Mitogen-activated protein kinase kinase kinase 14
- IKBKB (inhibitor of nuclear factor kappa B kinase subunit beta): Inhibitor of nuclear factor kappa-B kinase subunit beta

Complex: IKBKB-MAP3K14 complex
Synonyms: IKKB-NIK complex
Functions: enzyme regulator activity; regulation of catalytic activity
